HIF-1-alpha transcription factor network
Signed pathway graph from NCI-PID. Organism: Homo sapiens.

AKT1 activates or gives rise to (+) HIF1A/ARNT; Cbp/p300
SP1 activates transcription of (+) mdr1
response to hypoxia activates or gives rise to (+) HIF1A/ARNT; Cbp/p300
Cbp/p300 activates transcription of (+) EDN1; GCK
HIF1A/ARNT activates transcription of (+) ADFP; BHLHE40; PFKL; EGLN3; EGLN1; MCL1; PKM2; mdr1; PFKFB3; BHLHE41; ITGB2; NPM1; FECH; EPO; PGM1; NOS2; NT5E; CITED2; SERPINE1; CXCL12; ADM; EDN1; ID2; HMOX1; CA9; ETS1; CXCR4; ALDOA; TFRC; LEP; TERT; ENO1; BNIP3; FURIN; PGK1; TF; NDRG1; ABCG2; TFF3; GLUT3; CP; IGFBP1; HK2; GCK; RORA4; HK1
HIF1A is released or formed from HDAC7, CITED2, Cbp/p300, HIF1A, HIF1A/ARNT
HIF1A/ARNT/Cbp/p300 is a complex of HDAC7, CITED2, Cbp/p300, HIF1A, HIF1A/ARNT
HIF1A/ARNT/Cbp/p300 activates transcription of (+) LDHA
HIF1A/ARNT/Cbp/p300/HDAC7 is a complex of HDAC7, CITED2, Cbp/p300, HIF1A, HIF1A/ARNT
HIF1A/ARNT/Cbp/p300/HDAC7 activates transcription of (+) VEGFA; SLC2A1
Cbp/p300/CITED2 is a complex of HDAC7, CITED2, Cbp/p300, HIF1A, HIF1A/ARNT
AP1 activates transcription of (+) EDN1
CREB1 activates transcription of (+) LDHA
GATA2 activates transcription of (+) EDN1
HIF1A/JAB1 activates transcription of (+) EPO
HNF4A activates transcription of (+) GCK
HIF1A/ARNT/Cbp/p300/Src-1 is a complex of NCOA1, HIF1A/ARNT/Cbp/p300
HIF1A/ARNT/Cbp/p300/Src-1 activates transcription of (+) EPO
NCOA2 activates transcription of (+) EPO
HIF1A/ARNT/SMAD3/SMAD4/SP1 is a complex of SP1, SMAD3/SMAD4, HIF1A/ARNT
HIF1A/ARNT/SMAD3/SMAD4/SP1 activates transcription of (+) ENG
SP1/3 activates transcription of (+) CA9

Genes (60): ABCG2, ADM, AKT1, ALDOA, ARNT, BHLHE40, BHLHE41, BNIP3, CA9, CITED2, CP, CREB1, CXCL12, CXCR4, EDN1, EGLN1, EGLN3, ENG, ENO1, EPO, ETS1, FECH, FURIN, GATA2, GCK, HDAC7, HIF1A, HK1, HK2, HMOX1, HNF4A, ID2, IGFBP1, ITGB2, LDHA, LEP, MCL1, NCOA1, NCOA2, NDRG1, NOS2, NPM1, NT5E, PFKFB3, PFKL, PGK1, PGM1, PKM, PLIN2, SERPINE1, SLC2A1, SLC2A3, SMAD3, SMAD4, SP1, TERT, TF, TFF3, TFRC, VEGFA